# ZntR regulon

Organism: Shewanella denitrificans OS217
Source: RegPrecise 3
Regulator type: Transcription factor
Regulation mode: activator
Size: 2 genes in 1 operons
Method: comparative genomics reconstruction; positions are relative to the first gene's start codon

Regulated operons:
Operon zntR-PF03773
  Site: ACCTTAGATTAAACTCCAAGGT at -72 (score 7)
  zntR (Sden_3408): Zinc resistance transcriptional regulator, MerR family
  PF03773 (Sden_3409): Putative permease of unknown function DUF318

Biological process: Zinc resistance; Cadmium resistance
Effector: Zinc ion, (Zn2+); Cadmium, ion (Cd2+)
Regulator family: MerR
Regulator locus tag: Sden_3408
Regulog: ZntR - Shewanellaceae
